NiaR regulon
Bacteroides pectinophilus ATCC 43243, RegPrecise 3

Biological process: NAD biosynthesis
Effector: Niacin
Regulator family: NiaR
Regulator locus tag: BACPEC_00422
Regulog: NiaR - Clostridia-3
Regulator type: Transcription factor
Regulation mode: repressor
Size: 1 genes in 1 operons
Method: comparative genomics reconstruction; positions are relative to the first gene's start codon

Regulated operons:
Operon niaY
  Sites: ATCATCTGACAAGACAGTTGAC at -45 (score 5.4); GACAGTTGACATTACAGCTGTA at -33 (score 5.3)
  niaY (BACPEC_00421): Predicted nicotinate-regulated transporter NiaY
